rho (ZFIN:ZDB-GENE-990415-271)
GO-CAM causal activity model. Organism: Danio rerio.

Annotated activities:
- rho has G protein-coupled photoreceptor activity [direct assay: PMID 21416149]
- rho acts causally upstream of or within absorption of visible light [direct assay: PMID 21416149]
- rho acts causally upstream of or within detection of light stimulus [direct assay: PMID 26098991]
- rho has photoreceptor activity [direct assay: PMID 27811293]
- rho has retinal binding [direct assay: PMID 27811293]
Other statements:
- rho (located in membrane) [sequence similarity: PMID 26098991]
- rho (located in photoreceptor outer segment) [direct assay: PMID 18492793]